PRC1: pathway-derived functional interactions
Reactome functional interaction network. Organism: Homo sapiens.

PRC1 is acted on by [activation] KIF20A.
PRC1 is functionally linked, without direction, to [same complex, shared input] CIT, KIF14, PLK1, RAC1, RHOA, RHOB, RHOC.